Organism: Arabidopsis thaliana
Source: AGRIS AtRegNet

Activated targets (5):
- MYB84 (AT3G49690), myb domain protein 84: direct, McCarthy et al. 2009, PMID 19808805
- KNAT7 (AT1G62990), homeobox knotted-like protein: direct, Zhong et al. 2008, PMID 18952777
- AtMYB103 (AT1G63910), myb domain protein 103: direct, Zhong et al. 2008, PMID 18952777
- MYB46 (AT5G12870), myb domain protein 46: direct, Zhong et al. 2008, PMID 18952777
- NAC010 (AT1G28470), NAC domain containing protein 10: direct, Zhong et al. 2008, PMID 18952777

Regulon: NAC066 regulon
Regulator gene: AT3G61910, NAC domain protein 66
